Gata4: innate immunity interactions
Curated in InnateDB. Organism: Mus musculus.

Eed interacts with Gata4 (physical association). coimmunoprecipitation, stem cell, embryo, PMID 24457600; affinity chromatography technology, PMID 24457600
Gata4 interacts with Cdk4 (physical association; Cdk4 dna). chromatin immunoprecipitation assay, heart ventricle, PMID 24858909
Gata4 interacts with Med1 (physical association). pull down, PMID 11724781
Phosphorylation of Gata4 by MAPK1 (phosphorylation reaction; MAPK1 as enzyme, Gata4 as enzyme target). in-gel kinase assay, PMID 11585926
Tbx5 interacts with Gata4 (physical association). anti bait coimmunoprecipitation, heart ventricle, PMID 24858909